Organism: Homo sapiens

Regulation collected from pathway and interaction resources:
1. ANKRD12 (Ankyrin repeat domain-containing protein 12) inhibits [this gene product] [Lit-BM-17, Wang; PMID 18377363]
2. Signalling regulators without a cited paper, each activates [this gene product]: ATM, ATR [KEGG-MEDICUS]
3. TP63 (Tumor protein 63) induces transcription of [this gene product] [HTRI, HTRIdb, DoRothEA confidence D; PMID 17521434]
4. Binding partners, no direction known: ADPGK [HPRD, SPIKE; PMID 16169070, 16713569]; EIF3J [HPRD, SPIKE; PMID 16169070]; HSPA8 [HPRD, SPIKE; PMID 16169070]; ING5 [HPRD, SPIKE; PMID 15383276, 16713569]; MAGEH1 [HPRD, SPIKE; PMID 15383276, 16713569]; PIAS4 [HINT, HPRD, IntAct, Lit-BM-17, SPIKE; PMID 33961781, 15383276, 16713569]; RARA [HINT, HPRD, Lit-BM-17, SPIKE; PMID 12235159, 20413580, 16713569]; RFX1 [HPRD, SPIKE; PMID 16169070]; RXRA [HPRD, SPIKE; PMID 12235159, 16189514]; SAP18 [HPRD, SPIKE; PMID 16169070]; SGF29 [HINT, HPRD, HuRI, IntAct, SPIKE; PMID 26496610, 33961781, 16189514, 25416956, 32296183, 17145710]; TADA2A [HINT, HPRD, IntAct, Lit-BM-17, SPIKE; PMID 11707411, 22644376, 33961781, 16189514, 26186194]; TP53 [HPRD, SPIKE; PMID 11707411, 16713569]; USP5 [HPRD, InnateDB, SPIKE; PMID 16189514]; ZNF7 [HPRD, SPIKE; PMID 16169070]

Intercellular roles and location: intracellular

Target: TADA3
Identifier: O75528
Protein name: Transcriptional adapter 3